fipronil
Coturnix japonica, Comparative Toxicogenomics Database, MeSH C082360

Fipronil results in increased expression of mRNA:
- ESR1, VTG2 (PMID 28108161)

Effects on cell and tissue processes:
- fipronil results in decreased aggressive behavior (PMID 28108161)
- fipronil results in increased negative regulation of lipid storage, in Liver (PMID 28108161)
- fipronil results in decreased positive regulation of eating behavior (PMID 28108161)
- fipronil results in increased positive regulation of estradiol secretion, in Serum (PMID 28108161)
- fipronil results in decreased positive regulation of male mating behavior (PMID 28108161)
- fipronil results in decreased positive regulation of testosterone secretion, in Serum (PMID 28108161)
- fipronil affects regulation of glycogen metabolic process, in Liver (PMID 28108161)
- [fipronil affects regulation of glycogen metabolic process] which results in decreased abundance of Liver Glycogen, in Liver (PMID 28108161)
- fipronil affects regulation of protein metabolic process, in Liver (PMID 28108161)
- fipronil results in decreased spermatogenesis, in Seminiferous Tubules (PMID 28108161)
- fipronil results in decreased vocalization behavior (PMID 28108161)
